MNXR204016: reaction in the MetaNetX namespace

Reaction: PMF [side 1] + 4-Hydroxyvoriconazole Glucuronide [side 1] = PMF [side 2] + 4-Hydroxyvoriconazole Glucuronide [side 2]
Mass and charge balanced. Transport between compartments.

The same reaction in each source database:
- VMH 4OH_VCZ_GLCt2: h [extracellular] + 4-Hydroxyvoriconazole Glucuronide [extracellular] => h [cytosol] + 4-Hydroxyvoriconazole Glucuronide [cytosol]
- VMH 4OH_VCZ_GLCt2pp: h [periplasm] + 4-Hydroxyvoriconazole Glucuronide [periplasm] => h [cytosol] + 4-Hydroxyvoriconazole Glucuronide [cytosol]
